2,3,3',4,4',5-hexachlorobiphenyl
Oncorhynchus mykiss, Comparative Toxicogenomics Database, MeSH C087667

2,3,3',4,4',5-hexachlorobiphenyl results in increased activity of protein:
- AHR2A (PMID 10448124)
